Compound: Isozaluzanin C
KEGG compound C17912

Properties:
* Formula: C15H18O3
* Exact mass: 246.1256
* Mol weight: 246.30

Cross-references:
* PubChem: 96024135
* KNApSAcK: C00021000
* NIKKAJI: J448.070H
